IGF2-overexpression to RAS-ERK signaling pathway
KEGG network element N00235, Homo sapiens
Type: Variant

[Definition]
IGF2* -> IGF1R -> GRB2 -> SOS -> RAS -> RAF -> MEK -> ERK

[Steps]
1. IGF2* activates IGF1R.
2. IGF1R activates GRB2.
3. GRB2 activates SOS (SOS1, SOS2).
4. SOS activates RAS (HRAS, KRAS, NRAS).
5. RAS activates RAF (ARAF, BRAF, RAF1).
6. RAF activates MEK (MAP2K1, MAP2K2).
7. MEK activates ERK (MAPK1, MAPK3).

[Variants]
3481v1 (IGF2*)  IGF2 overexpression

[Genes]
IGF2; insulin like growth factor 2 (GeneID 3481)
IGF1R; insulin like growth factor 1 receptor (GeneID 3480)
GRB2; growth factor receptor bound protein 2 (GeneID 2885)
SOS1; SOS Ras/Rac guanine nucleotide exchange factor 1 (GeneID 6654)
SOS2; SOS Ras/Rho guanine nucleotide exchange factor 2 (GeneID 6655)
HRAS; HRas proto-oncogene, GTPase (GeneID 3265)
KRAS; KRAS proto-oncogene, GTPase (GeneID 3845)
NRAS; NRAS proto-oncogene, GTPase (GeneID 4893)
ARAF; A-Raf proto-oncogene, serine/threonine kinase (GeneID 369)
BRAF; B-Raf proto-oncogene, serine/threonine kinase (GeneID 673)
RAF1; Raf-1 proto-oncogene, serine/threonine kinase (GeneID 5894)
MAP2K1; mitogen-activated protein kinase kinase 1 (GeneID 5604)
MAP2K2; mitogen-activated protein kinase kinase 2 (GeneID 5605)
MAPK1; mitogen-activated protein kinase 1 (GeneID 5594)
MAPK3; mitogen-activated protein kinase 3 (GeneID 5595)

[Network maps]
Hepatocellular carcinoma (nt06263)
ERK signaling (cancer) (nt06210)

[Pathways]
Hepatocellular carcinoma (hsa05225)

[Diseases]
Hepatocellular carcinoma (H00048)

[References]
Whittaker S et al. The role of signaling pathways in the development and treatment of hepatocellular carcinoma. Oncogene 29:4989-5005 (2010) doi:10.1038/onc.2010.236
Breuhahn K et al. Dysregulation of growth factor signaling in human hepatocellular carcinoma. Oncogene 25:3787-800 (2006) doi:10.1038/sj.onc.1209556
Villanueva A et al. Genomics and signaling pathways in hepatocellular carcinoma. Semin Liver Dis 27:55-76 (2007) doi:10.1055/s-2006-960171
Kudo M. Signaling pathway and molecular-targeted therapy for hepatocellular carcinoma. Dig Dis 29:289-302 (2011) doi:10.1159/000327562
